Possible Homo sapiens genes, matched automatically to the figure's text: BID, BAX, FADD

Caption: Triptolide treatment sensitizes cells to TRAIL-induced death by down-regulation of c-FLIP and up-regulation of DR5. Finally, in the presence of triptolide, low concentration of TRAIL activated the death receptor pathway, resulting in LMP and MOMP mediated pancreatic cancer cell death.
Paper: Triptolide sensitizes pancreatic cancer cells to TRAIL-induced activation of the Death Receptor pathway. Zhiyu Chen, et al. Cancer Lett. ;348(0):156-166. PMC4028717, Figure 7
Pathway figure: Triptolide sensitizes pancreatic cancer cells to TRAIL-induced activation of the Death Receptor pathway
